Text mining of the figure suggests these Homo sapiens genes: CAT, FADD, BAX
Text mining of the figure suggests these Mus musculus genes: Cat, Fadd, Bax

Caption: This image shows only the pathways of the resveratrol-induced radiosensitivity mechanism in MCF-7 cells that were investigated in this work (black arrows) or discussed on the basis of literature data (red arrows). Resveratrol potentiated the radiosensitivity in MCF-7 cells by decreasing antioxidant enzyme activity (SOD and CAT). Inhibiting SOD and CAT activity would result in increased ROS, thereby causing damage to cellular macromolecules. DNA damage leads to activation of the p53 protein. The p53 protein mainly acts as a transcription factor that induces and/or inhibits the activation of many genes associated with the induction of apoptosis. In the intrinsic pathway of apoptosis, p53 may directly activate the proapoptotic Bax protein or inhibit the antiapoptotic bcl-2 protein. The Bax protein causes the opening of mitochondrial channels and the release of cytochrome c. Cyt c, along with other proapoptotic agents, activates caspase 9, which affects the activation of executive caspases. DNA damage can also induce the extrinsic pathway of apoptosis associated with the activation of surface death receptors (FAS). The changes in the conformation of these receptors after attaching to the FADD protein lead to the activation of caspase 8, which can induce death via direct cleavage of caspase 7, or can activate intrinsic apoptosis. Thus, resveratrol enhances the process of apoptosis in MCF-7 cells that are exposed to IR.
Paper: Comparison of the Effects of Resveratrol and Its Derivatives on the Radiation Response of MCF-7 Breast Cancer Cells. Dominika Komorowska, et al. Int J Mol Sci. 2021 Sep;22(17):9511. PMC8431402, F10
Pathway figure: Comparison of the Effects of Resveratrol and Its Derivatives on the Radiation Response of MCF-7 Breast Cancer Cells
